B4GALT3: pathway-derived functional interactions
Reactome functional interaction network. Organism: Homo sapiens.

B4GALT3 acts on [catalysis] ACAN, FMOD, KERA, LUM, OGN, OMD, PRELP.